Organism: Cupriavidus necator (strain ATCC 17699 / DSM 428 / KCTC 22496 / NCIMB 10442 / H16 / Stanier 337) (Ralstonia eutropha)

Sub-pathway: ADP-L-glycero-beta-D-manno-heptose from D-glycero-beta-D-manno-heptose 7-phosphate
Step 4 of 4: ADP-L-glycero-D-manno-heptose-6-epimerase, gene hldD (H16_A0804), UniProt Q0KDH0, EC 5.1.3.20
  ADP-D-glycero-beta-D-manno-heptose = ADP-L-glycero-beta-D-manno-heptose [RHEA:17577]
  Cofactors: NADP(+)
  Evidence for the pathway: by sequence model

Pathway: ADP-L-glycero-beta-D-manno-heptose biosynthesis (nucleotide-sugar biosynthesis) in Cupriavidus necator (strain ATCC 17699 / DSM 428 / KCTC 22496 / NCIMB 10442 / H16 / Stanier 337) (Ralstonia eutropha).
